MNXR184797: reaction in the MetaNetX namespace

Reaction: Hydroxybupropion + Flavin + H2O = Reduced flavin + O2 + bupropion
Not balanced or not checked.

The same reaction in each source database:
- ModelSEED rxn42799: O2 + Bupropion + Reduced flavin = H2O + H+ + Flavin + hydroxybupropion
